ICI 164384
Homo sapiens, Comparative Toxicogenomics Database, MeSH C051781

ICI 164384 binds to protein:
- ESR1 (PMID 11162928)

ICI 164384 results in decreased expression of mRNA:
- SIAH2 (PMID 18629630)

Interactions in context:
- ICI 164384 inhibits the reaction [EGF protein promotes the reaction [Estradiol results in increased expression of OLFM4 mRNA]] (PMID 21048224)
- ICI 164384 inhibits the reaction [[Estradiol co-treated with EGFR protein] results in increased expression of SIAH2 mRNA] (PMID 18629630)
- ICI 164384 binds to and results in increased activity of ESR1 protein (PMID 11174852)
- [ICI 164384 binds to and results in increased activity of ESR1 protein] which results in increased expression of HSPB1 mRNA (PMID 11174852)
- ICI 164384 inhibits the reaction [Methylmercury Compounds results in increased activity of MAPK1 protein] (PMID 15712295)
- ICI 164384 inhibits the reaction [Methylmercury Compounds results in increased activity of MAPK3 protein] (PMID 15712295)
- ICI 164384 inhibits the reaction [beta-hexachlorocyclohexane results in increased expression of PGR mRNA] (PMID 16242299)
- ICI 164384 inhibits the reaction [Cadmium results in increased expression of PGR protein] (PMID 8207012)
- ICI 164384 inhibits the reaction [Endosulfan results in increased expression of PGR mRNA] (PMID 16242299)
- ICI 164384 inhibits the reaction [Estradiol results in increased expression of PGR mRNA] (PMID 16242299)
- ICI 164384 inhibits the reaction [Heptachlor Epoxide results in increased expression of PGR mRNA] (PMID 16242299)
- ICI 164384 inhibits the reaction [beta-hexachlorocyclohexane results in increased expression of PRL mRNA] (PMID 8968093)
- ICI 164384 inhibits the reaction [Estradiol results in increased expression of PRL mRNA] (PMID 8968093)
- ICI 164384 inhibits the reaction [o,p'-DDT results in increased expression of PRL mRNA] (PMID 8968093)
- SIAH2 protein affects the susceptibility to ICI 164384 (PMID 18629630)
- ICI 164384 inhibits the reaction [beta-hexachlorocyclohexane results in increased expression of TFF1 mRNA] (PMID 16242299, 8968093)
- ICI 164384 inhibits the reaction [Endosulfan results in increased expression of TFF1 mRNA] (PMID 16242299)
- ICI 164384 inhibits the reaction [Estradiol results in increased expression of TFF1 mRNA] (PMID 16242299, 8968093)
- ICI 164384 inhibits the reaction [Heptachlor Epoxide results in increased expression of TFF1 mRNA] (PMID 16242299)
- ICI 164384 inhibits the reaction [o,p'-DDT results in increased expression of TFF1 mRNA] (PMID 8968093)
- ICI 164384 inhibits the reaction [phenothrin results in increased expression of TFF1 mRNA] (PMID 10064545)
- ICI 164384 inhibits the reaction [bisphenol A results in increased expression of TP53 protein] (PMID 31681507)
- ICI 164384 inhibits the reaction [Estradiol results in increased expression of TP53 protein] (PMID 31681507)

Effects on cell and tissue processes:
- ICI 164384 inhibits the reaction [beta-hexachlorocyclohexane results in increased cell population proliferation], in MCF-7 Cells (PMID 8968093)
- ICI 164384 inhibits the reaction [o,p'-DDT results in increased cell population proliferation], in MCF-7 Cells (PMID 8968093)
